Egfr-Hh-Wg (GINsim logical model, repository ozlembahar/devo-logic)

Publication: PMID 7559490, PMID 9182757, PMID 9809073, PMID 8033205, PMID 8047146

Four activating ligands, Spitz, Keren, Gurken and Vein have been identified for drosophila EGF 
receptors, called DER. Spitz (SPI) is the major ligand and is involved in most situations where the pathway is activated. Keren plays a minor, redundant role, while Gurken is used exclusively during oogenesis. 
These ligands are produced as inactive transmembrane precursors, which are retained in the 
endoplasmic reticulum and needed to processed by the chaperone protein Star. Processed ligands are directed into another compartment where they encounter Rhomboid (RHO) serine proteases, which cleave the ligand precursors within the transmembrane domain to release the active, secreted ligand form. RHO also cleaves and inactivates Star, attenuating the level of cleaved ligand that is produced. The fourth ligand, Vein, is produced as a secreted molecule, which is a weaker activating ligand used either to enhance signalling by other ligands or in specific situations such as muscle patterning. Binding of ligands to DER leads to dimerization and triggering of the canonical DRK/SOS/RAS/RAF/DSOR1/Rolled pathway. DRK(SH2-domain-containing protein) recruits SOS (Son of sevenless, a guanine nucleotide exchange factor) to catalyze the exchange of RAS bound GDP for GTP exchange, thereby activating RAS. RAS then promotes the activation of RAF, leading to DSOR1 activation, and eventually to Rolled (RL) activation. RL inactivates transcriptional co-repressors, such as Aop, and activates transcription factors, such as Pointed (PNT) (O'Neill et al., 1994; Brunner et al., 1994). The transcriptional activator PNT is a the major effector of the pathway. The protein Anterior open (AOP) is a constitutive repressor, which competes for PNT binding sites and can be removed from the nucleus and degraded upon phosphorylation by MAP kinases. 
AOS (Argos), STY (Sprouty) and KEK (Kekkon) are inducible repressive elements involved in 
negative feedbacks. AOS is a secreted molecule, which sequesters the ligand SPI (Spitz). STY acts downstream of DER, but upstream of RAS and RAF, by recruiting GAP1 and blocking the ability of DRK to bind to its positive effector. KEK is a transmembrane protein forming a non-functional heterodimer with the receptor. 
Constitutively expressed, CBL (E3 ligase) modulates DER signalling by recognizing activated, 
internalized receptor molecules and inducing their ubiquitination and degradation. CBL may also enhance the endocytosis of DER, following ligand binding. Modulation of DER signalling by CBL has been reported only in the follicle cells, which receive the Gurken signal from the oocyte (Levkowitz et al., 1999; Yokouchi et al., 1999; Waterman et al., 2000; Pai et al., 2000). 
Our logical model represents a cell receiving different combinations of ligands binding (SPI or Vein or both) and express/receive different levels of inhibitory inputs (Aos, Sty, Cbl, Kek). The 
signalling pathway is characterized by no signalling, medium or high signalling process designed by multi-valued nodes. 
We consider five main wild-type cellular situations: 
i. Cells secreting ligands but lacking Der activation (inhibition of Der), leading to no 
signalling. 
ii. Cells receiving medium signal with SPI expressed at level 1 and/or Vein expressed also at 
level 1, leading to medium signalling. 
iii. Cells receiving SPI at level of expression 1 (and/or Vein expressed at level 1) and in 
presence of an inhibitor (e.g. STY, AOS, or KEK), leading to no signalling. 
iv. Cells receiving SPI at level of expression 2 in the absence of inhibitors, leading to high 
signalling. 
v. Cells receiving SPI at level of expression 2 (and/or Vein expressed at level 1) in presence of 
an inhibitor (e.g. STY, AOS, or KEK,...), leading only to medium signalling.


Species
- Spitz: symbol Spi; levels 0-1; fixed. The primary DER activating ligand is SPI (Spitz). SPI is responsible for DER activation in most tissues.  SPI is produced as an inactive membrane precursor and is ubiquitously expressed. The active secreted form of Spitz is produced by tightly regulated cleavage of the membrane-bound precursor.Even when expressed at high levels, the precursor form is inactive. The spatial and temporal pattern of DER activation thus depends on the regulated processing of SPI. SPI precursor is normally retained in the endoplasmic reticulum, before trafficking from the endoplasmic reticulum to the Golgi compartme
- Epidermal growth factor receptor: symbol Egfr; levels 0-1. DER (Drosophila Epidermal growth factor Receptor homolog), has been shown to fulfill multiple roles during  development. In the embryo, it plays a role in the establishment of ventral ectodermal fates and differentiation of the midline glial cells (Raz and Shilo, 1991, 1992), Malpighian tubule development (Baumann and Skaer, 1993), germ-band retraction, and head development (Schejter and Shilo, 1989; Clifford and Schiipbach 1990).  During imaginal disc development, DER was shown to be essential for the proliferation of disc cells (Clifford and  Schfpbach, 1990), vein and bristle formation in t
- Rolled or MAPK, dpERK: symbol Rl; levels 0-1. Rolled (RL) is essential to the proper functioning of the RAS signalling pathway. After phosphorylation by  DSOR1 and translocation in the nucleus, RL phosphorylates PNT, enabling it to activate pathway target genes.   Cells with a loss of function in rolled, as expected, produce the same cell-death phenotype as seen in an EGF loss of function [43]
- anterior open, yan: symbol Aop; levels 0-1
- Pointed: symbol Pnt; levels 0-1
- ind: levels 0-1
- vnd: levels 0-1. ﻿We find that in vnd embryos, intermediate column markers are ectopically expressed in the ventral column. Ind is detected in both ventral and intermediate column neuroectoderm (Fig. 3B; Table 1) and neuroblasts (Fig. 3E; Table 1), although because some ventral neuroblasts do not form in vnd embryos, the intermediate column neu- roblasts often shift to a more ventral position (Fig. 3E). The intermediate column marker Huckebein is also de- tected in both the ventral and intermediate columns of row 3 neuroectoderm (Fig. 3H; Table 1) and neuroblasts (13% in the ventral column; n = 311 hemisegment
- msh: levels 0-1. ﻿where the msh domain is patterned due to repression of dpp  ﻿Strong repression of ind in dorsal neuro- ectodermal cells near the epidermal source of Dpp relieves Ind-dependent repression ofmsh in adorsal-most stripe ofneuroectodermal cells. Con- sistent with these genetic findings, biochemical studies have identified SEs mediating BMP re- pression in cis-regulatory modules (CRMs) of the msh versus ind genes. Mad/Med/Shn complexes bind with higher affinity to an SE site in the ind CRM than to those in the msh CRM (37). This difference in binding affinities is relevant in vivo because replacing
- Aos: levels 0-1; fixed
- pGro: levels 0-1
- Gro: levels 0-1
- Sim: levels 0-1. ﻿Defects in the sim mutant are characterized by the loss of the gene expression, which is required for the proper formation of the ventral neurons and epidermis  ﻿Since sim expression is restricted only to the midline cells, it appears that the cell fate determination of the ventral ectoderm and neurons requires an induc- tive signal(s) from the CNS midline cells (Golembo et al., 1996; Gabay et al., 1996; Menne et al., 1997; Lee et al., 1999).   ﻿﻿it was shown that the ventral neuroectoderm fails to form form the proper number of NBs and is unable to carry out its characteristic pattern of cel
- Sna: levels 0-1
- NB_Formation: levels 0-1
- ac: levels 0-1. the achaete–scute complex proneural genes: achaete (ac), scute (sc) and l’sc, collectively known as the ac/sc genes ( The AS-C contains four bHLH proneural genes: ac, sc, l(1)sc and asense (ase).)
- Hh exterior input: symbol Hh; levels 0-1. Hedgehog (Hh) is a segment polarity gene (Nusslein- Volhard and Wieschaus, 1980; Lee et al., 1992) encoding a 47-kD protein that undergoes an intramolecular cleavage to yield a mature, N-terminal signaling polypeptide. Binding of Hh to Patched (Ptc) initiates pathway response (Michelson et al., 2003).
- Ci: symbol Ci_act; levels 0-1. Cubitus interruptus (Ci) is the downstream transcription factor of Hh signalling (Hosono et al., 2003).  Ci exists in an activatory and an inhbitory forms.  Th node Ci here represents the activatory form. Hh signalling prmotes promotes the development of VM and FB via Ci (Azpiazu et al., 1996 ; Reichmann et al.,1998).
- Protein kinase A : symbol Pka; levels 0-1. Protein kinase A (Pka) acts at two levels in Hh pathway. First, it phosphorylates Smoothened (Smo) cytoplasmic to alleviate Smo-mediated recruitment of the cytoplasmic regulatory complex (Cos2, Fu, and Ci). Second, its phosphorylates Ci and thereby targets it for proteolytic processing into a transcriptional repressor (Aikin et al., 2008).
- Patched: symbol Ptc; levels 0-1. In the embryo, the distribution of Hh is regulated by the receptor Patched (Ptc).  In the absence of Hh binding, Ptc suppresses the function of Smoothened (Smo) (Taipale et al., 2002).  ﻿Although Ptc represses gsb expression in row 4 cells, this regulatory interaction is absent in row 5 cells and both genes are expressed.  ﻿Although Ptc represses gsbexpression in row 4 cells, this regulatory interaction is absent in row 5 cells and both genes are expressed (Fig. 4). The ability of cells in row 5 to express gsb, in spite of the presence of Ptc, enables these cells to assume row 5 rather than ro
- Smoothened: symbol Smo; levels 0-1. Smoothened (Smo) is a Hedgehog (Hh) signalling molecule that binds Ptc.  n the absence of Hh, Smo activity is inhibited.  Upon inactivation of Ptc by Hh binding, Smo recruits a large cytoplasmic complex required for Ci_act formation (Taipale et al., 2002 ; Ayers et al., 2010).  Smo belongs to the serpentine class of transmembrane pro- teins(38,39) (as does DFz2, a Wg receptor(34)) and is an important component of the Hh- and Wg-signaling pathways in the epidermis. During the patterning of the ectoderm, Ptc forms a complex with Smo on the plasma membrane, which prevents Smo from activating Wg.
- External Wg: symbol Wg; levels 0-1. The canonical Wnt signaling pathway is initiated by the binding of a Wnt ligand to a frizzled family receptor on the cell surface. Activation of the pathway leads to the inhibition of cytoplasmic β-catenin (arm) degradation and its subsequent accumulation in the nucleus, where it regulates the transcription of target genes. (Adapted from FBrf0218499 and FBrf0223299).  One important function of wg is to ensure stable expression of the homeotic selector gene engrailed (en) in the posterior of each segment (Bejsovec and Martinez-Arias, 1991; Hemskerk et al., 1991). In addition, wg expression is n
- Frizzled: symbol Fz; levels 0-1
- En: levels 0-1
- Gsb: levels 0-1
- Hkb_1: levels 0-1. Hkb, a TF, is required for a variety of differentiated neuronal properties, including axon guidance and neurotransmitter synthesis. Both Wg and Hh activate hkb expression in the neuroectoderm and NBs, and multiple repressors act to restrict its expression. En is expressed in neuroectodermal rows 6/7 and partially represses hkb expression in those rows; Gsb is expressed in NB rows 5 and 6, and represses hkb expression in specific NBs (e.g., NB 5-3; McDonald and Doe 1997). In principle, the combined action of D–V and A–P patterning genes not only directs the formation of a NB by activating prone
- Arm_Pan: levels 0-1. As an immediate early response to Wg binding, receiving cells increase their levels of cytoplasmic Armadillo (Arm) protein, the fly homologue of vertebrate β-catenin (Riggleman et al., 1990; Peifer et al, 1994; Willert and Nusse, 1998). The accumulation of cytoplasmic Arm correlates with a change in its phosphorylation state and appears to be based upon a modulation in Arm protein stability rather than an increase in its synthesis (van Leuven et al., 1994; Pai et al., 1997)  Arm functions in Wg signaling by binding the transcription factor dTCF/pangolin and acting as a transcriptional coactiva
- Sgg: levels 0-1
- Wg_ex: levels 0-1
- Neural_identity: levels 0-1. ﻿the interaction between ptc, gsb, wg, and en/inv genes appears to occur only during neuroblast identity specification and not during neuroblast formation.  ﻿This is indicated by studies showing that, although the loss of NB4-2 identity in ptc mutants (in 70% of the hemisegments) is rescued by a simultaneous elimination of gsb, the failure in the formation of NB4-2 (in the remaining 30% of the hemisegments) is not.(20
- Med: levels 0-1
- Brk: levels 0-1. The Brinker protein is also expressed in the neuroectoderm and acts as a transcriptional repressor to block Dpp-mediated neural transcriptional repression (Jazwinska et al. 1999). However, in the intermediate and lateral columns of the neuroectoderm, low levels of Dpp protein are present and repress ind and msh (Figure 3B).  The repressive effect on ind is stronger than on msh, and this, in combination with msh ventral repression by vnd and ind, helps produce the sharp ventral border of msh expression (Mizutani et al. 2006). Enhancer affinity differences for the transcriptional effectors of Dp
- D: levels 0-1
- Proneural: levels 0-1
- Dpp: levels 0-1. doi:10.1101/gad.10.22.2922  ﻿The effect of ubiquitous dpp expression is enhanced greatly in a sog- background
- Tkv: levels 0-1
- SoxN: levels 0-1. https://dev.biologists.org/content/129/18/4193.long
- dpn: levels 0-1. FBgn0010109 Negative interactions between dpn and the achaete-scute complex (AS-C) genes occur during Drosophila sex determination as well as neurogenesis [15], [39].
- asense: symbol ase; levels 0-1. FBgn0000137 asense (ase) encodes a transcription factor in the achaete-scute complex. It acts together with other proneural genes in nervous system development, which involves N-mediated lateral inhibition.
- Sog: levels 0-1. the sog gene is expressed ventrally, and Sog protein binds to, and inhibits, Dpp and Scr, thus maintaining their low levels in the neuroectoderm (Biehs et al. 1996)  ﻿sog opposes both the autoactivating and neural suppressive functions of Dpp in the neuroecto- derm (Fig.
- Neurogenic: levels 0-1
- lethal of scute: symbol l_1_sc; levels 0-1
- Hh_ex: levels 0-1

Logical rules
- Epidermal growth factor receptor: level 1 if (Spi or Vn) and not Aos; otherwise 0
   inputs: Aos (inhibits), Spitz (activates)
   PMID 2515109, PMID 1820687, PMID 1576953, PMID 18369317
- Rolled or MAPK, dpERK: level 1 if Egfr; otherwise 0
   inputs: Epidermal growth factor receptor (activates)
   PMID 16600911
- anterior open, yan: level 1 if not Rl; otherwise 0
   inputs: Rolled or MAPK, dpERK (inhibits)
- Pointed: level 1 if Rl; otherwise 0
   inputs: Rolled or MAPK, dpERK (activates)
- ind: level 1 if not vnd and not Gro; otherwise 0
   inputs: Brk (activates), Gro (inhibits), En (activates), vnd (inhibits)
- vnd: level 1 if Pnt and not ind; otherwise 0
   inputs: ind (inhibits), Pointed (activates), Sim (inhibits)
- msh: level 1 if not vnd and not ind; otherwise 0
   inputs: ind (inhibits), vnd (inhibits)
- pGro: level 1 if Rl or pGro; otherwise 0
   inputs: Rolled or MAPK, dpERK (activates), pGro (activates)
- Gro: level 1 if not pGro; otherwise 0
   inputs: pGro (inhibits)
- Sim: otherwise 0
   inputs: Sna (inhibits)
- NB_Formation: otherwise 0
   inputs: Sim (activates)
- ac: otherwise 0
   inputs: ind (inhibits), asense (activates)
- Hh exterior input: otherwise 0
   inputs: En (activates)
   PMID 6776413, PMID 1394430, PMID 12881613
- Ci: level 1 if active inputs are exactly {}; otherwise 0
   inputs: Protein kinase A  (inhibits), Sgg (inhibits)
   PMID 8985186, PMID 9435291
- Protein kinase A : level 1 if active inputs are exactly {}; otherwise 0
   inputs: Smoothened (inhibits)
   PMID 18379584
- Patched: level 1 if active inputs are exactly {}; otherwise 0
   inputs: Hh_ex (inhibits), Smoothened (activates)
   PMID 12192414
- Smoothened: level 1 if active inputs are exactly {}; otherwise 0
   inputs: Patched (inhibits)
   PMID 12192414, PMID 20207148
- External Wg: otherwise 0
   inputs: Gsb (activates), Smoothened (activates)
   PMID 8985186, PMID 10355030
- Frizzled: level 1 if active inputs are exactly {Wg_ex}; otherwise 0
   inputs: Wg_ex (activates)
   PMID 7781903, PMID 8582292
- En: otherwise 0
   inputs: Arm_Pan (activates), En (activates)
- Gsb: otherwise 0
   inputs: Wg_ex (activates), Patched (inhibits)
- Hkb_1: otherwise 0
   inputs: En (inhibits)
- Arm_Pan: otherwise 0
   inputs: Sgg (inhibits)
- Sgg: otherwise 0
   inputs: Frizzled (inhibits)
- Wg_ex: otherwise 0
   inputs: External Wg (activates)
- Neural_identity: otherwise 0
   inputs: Gsb (activates), ind (activates), msh (activates), Hkb_1 (activates), vnd (activates)
- Brk: otherwise 0
   inputs: Tkv (inhibits), Med (inhibits)
- Proneural: otherwise 0
   inputs: ac (activates), lethal of scute (activates), dpn (activates)
- Dpp: otherwise 0
   inputs: Sog (inhibits)
- Tkv: otherwise 0
   inputs: Dpp (activates)
- Neurogenic: otherwise 0
   inputs: SoxN (activates), D (activates)